Cadmium Chloride (part 32 of 32)
Homo sapiens, Comparative Toxicogenomics Database, MeSH D019256

- U 0126 promotes the reaction [Cadmium Chloride results in increased protein lipidation involved in autophagosome assembly], in Caco-2 Cells (PMID 34580807)
- Cadmium Chloride results in increased protein oxidation, in Hep G2 Cells (PMID 28422390)
- naringin inhibits the reaction [Cadmium Chloride results in increased protein oxidation], in Hep G2 Cells (PMID 28422390)
- 2-bromopalmitate inhibits the reaction [[Cadmium Chloride results in increased abundance of Cadmium] which results in increased protein palmitoylation], in Lung, Fibroblasts, Cell Line (PMID 38195004)
- [Cadmium Chloride results in increased abundance of Cadmium] which results in increased protein palmitoylation, in Lung, Fibroblasts, Cell Line (PMID 38195004)
- Cadmium Chloride results in increased protein sumoylation, in HEK293 Cells (PMID 28747609)
- [Cadmium Chloride results in increased abundance of Cadmium] which results in decreased proton-transporting ATPase activity, rotational mechanism, in Kidney Tubules, Proximal, Cell Line, Transformed, Mitochondria (PMID 35413622)
- Cadmium Chloride results in decreased P-type sodium:potassium-exchanging transporter activity, in Erythrocytes (PMID 37336463)
- vanillin inhibits the reaction [Cadmium Chloride results in decreased P-type sodium:potassium-exchanging transporter activity], in Erythrocytes (PMID 37336463)
- 4-phenylbutyric acid inhibits the reaction [Cadmium Chloride results in increased pyroptosis], in Kidney Tubules, Proximal, Epithelial Cells, Cell Line (PMID 30796460)
- 7-methyl-5-(1-((3-(trifluoromethyl)phenyl)acetyl)-2,3-dihydro-1H-indol-5-yl)-7H-pyrrolo(2,3-d)pyrimidin-4-amine inhibits the reaction [[Cadmium Chloride results in increased abundance of Cadmium] which results in increased pyroptosis], in Neurons, Cell Line, Tumor (PMID 37300869)
- Acetylcysteine inhibits the reaction [[Cadmium Chloride co-treated with Lipopolysaccharides] results in increased pyroptosis], in Human Umbilical Vein Endothelial Cells (PMID 26809137)
- Acetylcysteine inhibits the reaction [[Cadmium Chloride results in increased abundance of Cadmium] which results in increased pyroptosis], in Neurons, Cell Line, Tumor (PMID 37300869)
- [Cadmium Chloride co-treated with Lipopolysaccharides] results in increased pyroptosis, in Human Umbilical Vein Endothelial Cells, Mitochondria (PMID 26809137)
- [Cadmium Chloride results in increased abundance of Cadmium] which results in increased pyroptosis, in Neurons, Cell Line, Tumor (PMID 37300869)
- Cadmium Chloride results in increased pyroptosis, in Kidney Tubules, Proximal, Epithelial Cells, Cell Line (PMID 30796460)
- MitoTEMPO inhibits the reaction [[Cadmium Chloride co-treated with Lipopolysaccharides] results in increased pyroptosis], in Human Umbilical Vein Endothelial Cells (PMID 26809137)
- NLRP3 protein promotes the reaction [[Cadmium Chloride co-treated with Lipopolysaccharides] results in increased pyroptosis], in Human Umbilical Vein Endothelial Cells (PMID 26809137)
- SIRT1 protein inhibits the reaction [Cadmium Chloride results in increased pyroptosis], in Kidney Tubules, Proximal, Epithelial Cells, Cell Line (PMID 30796460)
- tyrosyl-valyl-alanyl-aspartic acid fluoromethyl ketone analog inhibits the reaction [[Cadmium Chloride co-treated with Lipopolysaccharides] results in increased pyroptosis], in Human Umbilical Vein Endothelial Cells (PMID 26809137)
- Cadmium Chloride results in decreased pyruvate kinase activity, in Erythrocytes (PMID 37336463)
- vanillin inhibits the reaction [Cadmium Chloride results in decreased pyruvate kinase activity], in Erythrocytes (PMID 37336463)
- Cadmium Chloride affects reactive nitrogen species metabolic process, in Erythrocytes (PMID 37336463)
- [Cadmium Chloride affects reactive nitrogen species metabolic process] which results in increased abundance of Peroxynitrous Acid, in Erythrocytes (PMID 37336463)
- vanillin inhibits the reaction [[Cadmium Chloride affects reactive nitrogen species metabolic process] which results in increased abundance of Peroxynitrous Acid], in Erythrocytes (PMID 37336463)
- Acetylcysteine inhibits the reaction [Cadmium Chloride results in increased reactive oxygen species biosynthetic process], in A549 Cells (PMID 29179951)
- [[Cadmium Chloride results in increased abundance of Cadmium] which results in increased reactive oxygen species biosynthetic process] which results in increased abundance of Reactive Oxygen Species, in Monocytes, Cell Line (PMID 30359721)
- Cadmium Chloride results in increased reactive oxygen species biosynthetic process, in A549 Cells (PMID 29179951)
- Cadmium Chloride results in increased reactive oxygen species biosynthetic process, in Lung, Epithelial Cells, Cell Line (PMID 35844137)
- Captopril inhibits the reaction [Cadmium Chloride results in increased reactive oxygen species biosynthetic process], in Lung, Epithelial Cells, Cell Line (PMID 35844137)
- Melatonin inhibits the reaction [Cadmium Chloride results in increased reactive oxygen species biosynthetic process], in Lung, Epithelial Cells, Cell Line (PMID 35844137)
- Acetylcysteine affects the reaction [[[Cadmium Chloride results in increased abundance of Cadmium] which affects reactive oxygen species metabolic process] which results in increased abundance of Reactive Oxygen Species], in Caco-2 Cells, Intracellular Space (PMID 31860779)
- Acetylcysteine inhibits the reaction [[[Cadmium Chloride results in increased abundance of Cadmium] which affects reactive oxygen species metabolic process] which results in increased abundance of Reactive Oxygen Species], in PC-3 Cells (PMID 34687772)
- Acetylcysteine inhibits the reaction [[[Cadmium Chloride results in increased abundance of Cadmium] which affects reactive oxygen species metabolic process] which results in increased abundance of Reactive Oxygen Species], in Neurons, Cell Line, Tumor, Intracellular Space (PMID 37300869)
- Acetylcysteine inhibits the reaction [[[Cadmium Chloride results in increased abundance of Cadmium] which affects reactive oxygen species metabolic process] which results in increased abundance of Reactive Oxygen Species], in Hep G2 Cells, Intracellular Space (PMID 37300854)
- Cadmium Chloride affects reactive oxygen species metabolic process, in Erythrocytes (PMID 37336463)
- [Cadmium Chloride affects reactive oxygen species metabolic process] which results in increased abundance of Reactive Oxygen Species, in Erythrocytes (PMID 37336463)
- [Cadmium Chloride co-treated with deoxynivalenol] affects reactive oxygen species metabolic process, in HT29 Cells (PMID 33309878)
- [[Cadmium Chloride co-treated with deoxynivalenol] affects reactive oxygen species metabolic process] which results in increased abundance of Reactive Oxygen Species, in HT29 Cells (PMID 33309878)
- [[Cadmium Chloride results in increased abundance of Cadmium] co-treated with [Mercuric Chloride results in increased abundance of Mercury]] promotes the reaction [[[sodium arsenite results in increased abundance of Arsenic] which affects reactive oxygen species metabolic process] which results in decreased abundance of Reactive Oxygen Species], in Hep G2 Cells, Intracellular Space (PMID 33497711)
- [Cadmium Chloride results in increased abundance of Cadmium] inhibits the reaction [[myxothiazol results in increased reactive oxygen species metabolic process] which results in increased abundance of Reactive Oxygen Species], in Kidney Tubules, Proximal, Cell Line, Transformed, Mitochondria (PMID 35413622)
- [Cadmium Chloride results in increased abundance of Cadmium] which affects reactive oxygen species metabolic process, in HeLa Cells (PMID 32142837)
- [Cadmium Chloride results in increased abundance of Cadmium] which affects reactive oxygen species metabolic process, in Fibroblasts, Cell Line, Transformed (PMID 32142837)
- [Cadmium Chloride results in increased abundance of Cadmium] which affects reactive oxygen species metabolic process, in Caco-2 Cells, Intracellular Space (PMID 31860779)
- [Cadmium Chloride results in increased abundance of Cadmium] which affects reactive oxygen species metabolic process, in Hep G2 Cells, Intracellular Space (PMID 33497711)
- [Cadmium Chloride results in increased abundance of Cadmium] which affects reactive oxygen species metabolic process, in Kidney Tubules, Proximal, Epithelial Cells, Cell Line, Transformed, Intracellular Space (PMID 34510229)
- [Cadmium Chloride results in increased abundance of Cadmium] which affects reactive oxygen species metabolic process, in PC-3 Cells (PMID 34687772)
- [Cadmium Chloride results in increased abundance of Cadmium] which affects reactive oxygen species metabolic process, in Hepatocytes, Cell Line, Transformed (PMID 36602393)
- [Cadmium Chloride results in increased abundance of Cadmium] which affects reactive oxygen species metabolic process, in Hep G2 Cells (PMID 36602393, 37300854)
- [Cadmium Chloride results in increased abundance of Cadmium] which affects reactive oxygen species metabolic process, in THP-1 Cells, Mitochondria (PMID 32917723)
- [Cadmium Chloride results in increased abundance of Cadmium] which affects reactive oxygen species metabolic process, in Neurons, Cell Line, Tumor, Intracellular Space (PMID 37300869)
- [[Cadmium Chloride results in increased abundance of Cadmium] which affects reactive oxygen species metabolic process] which results in decreased abundance of Reactive Oxygen Species, in Hep G2 Cells, Intracellular Space (PMID 33497711)
- [[Cadmium Chloride results in increased abundance of Cadmium] which affects reactive oxygen species metabolic process] which results in increased abundance of Hydrogen Peroxide, in THP-1 Cells, Mitochondria (PMID 32917723)
- [[Cadmium Chloride results in increased abundance of Cadmium] which affects reactive oxygen species metabolic process] which results in increased abundance of Reactive Oxygen Species, in HeLa Cells (PMID 32142837)
- [[Cadmium Chloride results in increased abundance of Cadmium] which affects reactive oxygen species metabolic process] which results in increased abundance of Reactive Oxygen Species, in Fibroblasts, Cell Line, Transformed (PMID 32142837)
- [[Cadmium Chloride results in increased abundance of Cadmium] which affects reactive oxygen species metabolic process] which results in increased abundance of Reactive Oxygen Species, in Caco-2 Cells, Intracellular Space (PMID 31860779)
- [[Cadmium Chloride results in increased abundance of Cadmium] which affects reactive oxygen species metabolic process] which results in increased abundance of Reactive Oxygen Species, in Kidney Tubules, Proximal, Epithelial Cells, Cell Line, Transformed, Intracellular Space (PMID 34510229)
- [[Cadmium Chloride results in increased abundance of Cadmium] which affects reactive oxygen species metabolic process] which results in increased abundance of Reactive Oxygen Species, in PC-3 Cells (PMID 34687772)
- [[Cadmium Chloride results in increased abundance of Cadmium] which affects reactive oxygen species metabolic process] which results in increased abundance of Reactive Oxygen Species, in Hepatocytes, Cell Line, Transformed (PMID 36602393)
- [[Cadmium Chloride results in increased abundance of Cadmium] which affects reactive oxygen species metabolic process] which results in increased abundance of Reactive Oxygen Species, in Hep G2 Cells (PMID 36602393)
- [[Cadmium Chloride results in increased abundance of Cadmium] which affects reactive oxygen species metabolic process] which results in increased abundance of Reactive Oxygen Species, in Neurons, Cell Line, Tumor, Intracellular Space (PMID 37300869)
- [[Cadmium Chloride results in increased abundance of Cadmium] which affects reactive oxygen species metabolic process] which results in increased abundance of Reactive Oxygen Species, in Hep G2 Cells, Intracellular Space (PMID 37300854)
- [[Cadmium Chloride results in increased abundance of Cadmium] which co-treated with Palmitic Acid] results in increased reactive oxygen species metabolic process, in Hep G2 Cells (PMID 39296152)
- [[[Cadmium Chloride results in increased abundance of Cadmium] which co-treated with Palmitic Acid] results in increased reactive oxygen species metabolic process] which results in increased abundance of Reactive Oxygen Species, in Hep G2 Cells (PMID 39296152)
- [Cadmium Chloride results in increased abundance of Cadmium] which results in increased reactive oxygen species metabolic process, in THP-1 Cells, Macrophages, Mitochondria (PMID 26370970)
- [Cadmium Chloride results in increased abundance of Cadmium] which results in increased reactive oxygen species metabolic process, in Kidney Tubules, Proximal, Cell Line, Transformed, Mitochondria (PMID 35413622)
- [[Cadmium Chloride results in increased abundance of Cadmium] which results in increased reactive oxygen species metabolic process] which results in increased abundance of Reactive Oxygen Species, in THP-1 Cells, Macrophages, Mitochondria (PMID 26370970)
- [[Cadmium Chloride results in increased abundance of Cadmium] which results in increased reactive oxygen species metabolic process] which results in increased abundance of Reactive Oxygen Species, in Kidney Tubules, Proximal, Cell Line, Transformed, Mitochondria (PMID 35413622)
- Cadmium Chloride results in increased reactive oxygen species metabolic process, in Embryonic Structures, Kidney, Cell Line (PMID 24412756)
- Cadmium Chloride results in increased reactive oxygen species metabolic process, in Kidney Tubules, Proximal, Cell Line (PMID 25980575)
- myxothiazol promotes the reaction [[[Cadmium Chloride results in increased abundance of Cadmium] which results in increased reactive oxygen species metabolic process] which results in increased abundance of Reactive Oxygen Species], in Kidney Tubules, Proximal, Cell Line, Transformed, Mitochondria (PMID 35413622)
- PPARG protein inhibits the reaction [[[Cadmium Chloride results in increased abundance of Cadmium] which affects reactive oxygen species metabolic process] which results in increased abundance of Hydrogen Peroxide], in THP-1 Cells, Mitochondria (PMID 32917723)
- PPP2R1A protein affects the reaction [Cadmium Chloride results in increased reactive oxygen species metabolic process], in Embryonic Structures, Kidney, Cell Line (PMID 24412756)
- T0901317 inhibits the reaction [Cadmium Chloride results in increased reactive oxygen species metabolic process], in Kidney Tubules, Proximal, Cell Line (PMID 25980575)
- vanillin inhibits the reaction [[Cadmium Chloride affects reactive oxygen species metabolic process] which results in increased abundance of Reactive Oxygen Species], in Erythrocytes (PMID 37336463)
- Cadmium Chloride results in decreased regulation of actin cytoskeleton organization, in Caco-2 Cells (PMID 25882684)
- Cadmium Chloride affects regulation of cell population proliferation, in Endothelium, Lymphatic (PMID 35650140)
- Acetylcysteine inhibits the reaction [Cadmium Chloride affects regulation of cell shape], in Lung, Cell Line, Tumor (PMID 26138014)
- Cadmium Chloride affects regulation of cell shape, in Lung, Cell Line, Tumor (PMID 26138014)
- [bisphenol A co-treated with Cadmium Chloride] affects regulation of cellular amino acid metabolic process, in MCF-7 Cells (PMID 27514991)
- [[bisphenol A co-treated with Cadmium Chloride] affects regulation of cellular amino acid metabolic process] which affects the abundance of Amino Acids, in MCF-7 Cells (PMID 27514991)
- [Estradiol co-treated with Cadmium Chloride] affects regulation of cellular amino acid metabolic process, in MCF-7 Cells (PMID 27514991)
- [[Estradiol co-treated with Cadmium Chloride] affects regulation of cellular amino acid metabolic process] which results in increased abundance of Amino Acids, in MCF-7 Cells (PMID 27514991)
- Cadmium Chloride affects regulation of cellular response to heat, in Kidney Tubules, Proximal, Cell Line, Tumor (PMID 24291162)
- Cadmium Chloride affects regulation of cellular response to heat, in Kidney Tubules, Proximal, Cell Line (PMID 24291162)
- Cadmium Chloride results in increased regulation of cytoskeleton organization, in Mammary Glands, Human, Cell Line, Tumor (PMID 28527916)
- [Cadmium Chloride results in increased regulation of cytoskeleton organization] which affects the localization of ACTN1 protein, in Mammary Glands, Human, Cell Line, Tumor (PMID 28527916)
- Acetylcysteine inhibits the reaction [[Cadmium Chloride co-treated with sodium arsenite] affects regulation of hypoxia-inducible factor-1alpha signaling pathway], in Trophoblasts, Cell Line, Tumor (PMID 29408318)
- [Cadmium Chloride co-treated with sodium arsenite] affects regulation of hypoxia-inducible factor-1alpha signaling pathway, in Trophoblasts, Cell Line, Tumor (PMID 29408318)
- Cadmium Chloride affects the reaction [AHR protein affects regulation of intracellular signal transduction], in Colon, Cell Line, Tumor (PMID 23135549)
- [bisphenol A co-treated with Cadmium Chloride] affects regulation of lipid metabolic process, in MCF-7 Cells (PMID 27514991)
- [[bisphenol A co-treated with Cadmium Chloride] affects regulation of lipid metabolic process] which affects the abundance of Phosphatidylcholines, in MCF-7 Cells (PMID 27514991)
- [Estradiol co-treated with Cadmium Chloride] affects regulation of lipid metabolic process, in MCF-7 Cells (PMID 27514991)
- [[Estradiol co-treated with Cadmium Chloride] affects regulation of lipid metabolic process] which results in increased abundance of Lysophosphatidylcholines, in MCF-7 Cells (PMID 27514991)
- [[Estradiol co-treated with Cadmium Chloride] affects regulation of lipid metabolic process] which results in increased abundance of Phosphatidylcholines, in MCF-7 Cells (PMID 27514991)
- Cadmium Chloride results in increased regulation of MAPK cascade, in Prostate, Epithelial Cells, Cell Line, Transformed (PMID 32512071)
- Cadmium Chloride affects regulation of mitochondrial membrane permeability, in Hepatocytes, Cell Line (PMID 18956708)
- Cadmium Chloride affects regulation of mitochondrial membrane potential, in Hep G2 Cells, Mitochondria (PMID 25159133)
- Cadmium Chloride affects regulation of mitochondrial membrane potential, in Hepatocytes, Cell Line (PMID 18956708)
- [Cadmium Chloride co-treated with deoxynivalenol] affects regulation of mitochondrial membrane potential, in HT29 Cells, Mitochondria (PMID 33309878)
- [Cadmium Chloride results in increased abundance of Cadmium] promotes the reaction [Palmitic Acid affects regulation of mitochondrial membrane potential], in Hep G2 Cells, Mitochondria (PMID 39296152)
- [Cadmium Chloride results in increased abundance of Cadmium] which affects regulation of mitochondrial membrane potential, in HeLa Cells, Mitochondria (PMID 32142837)
- [Cadmium Chloride results in increased abundance of Cadmium] which affects regulation of mitochondrial membrane potential, in Fibroblasts, Cell Line, Transformed, Mitochondria (PMID 32142837)
- [Cadmium Chloride results in increased abundance of Cadmium] which affects regulation of mitochondrial membrane potential, in THP-1 Cells, Macrophages, Mitochondria (PMID 26370970)
- [Cadmium Chloride results in increased abundance of Cadmium] which affects regulation of mitochondrial membrane potential, in Hep G2 Cells, Mitochondria (PMID 39296152)
- [Cadmium Chloride results in increased abundance of Cadmium] which affects regulation of mitochondrial membrane potential, in Kidney Tubules, Proximal, Cell Line, Transformed, Mitochondria (PMID 35413622)
- Melatonin inhibits the reaction [Cadmium Chloride affects regulation of mitochondrial membrane potential], in Hep G2 Cells, Mitochondria (PMID 25159133)
- SB 203580 inhibits the reaction [Cadmium Chloride affects regulation of protein kinase B signaling], in Kidney Tubules, Epithelial Cells, Cell Line, Transformed (PMID 23673518)
- Cadmium Chloride affects regulation of protein phosphorylation, in Kidney, Kidney Tubules, Proximal, Cell Line (PMID 28651161)
- Acetylcysteine inhibits the reaction [[Cadmium Chloride co-treated with sodium arsenite] affects regulation of transforming growth factor beta receptor signaling pathway], in Trophoblasts, Cell Line, Tumor (PMID 29408318)
- [Cadmium Chloride co-treated with sodium arsenite] affects regulation of transforming growth factor beta receptor signaling pathway, in Trophoblasts, Cell Line, Tumor (PMID 29408318)
- Cadmium Chloride affects RNA methylation, in Ureter, Epithelial Cells, Cell Line, Transformed (PMID 33830842)
- BMP4 protein inhibits the reaction [[Cadmium Chloride results in increased abundance of Cadmium] which results in decreased SMAD protein complex assembly], in Bone Marrow, Mesenchymal Stem Cells, Cells, Cultured (PMID 36453845)
- [Cadmium Chloride results in increased abundance of Cadmium] which results in decreased SMAD protein complex assembly, in Bone Marrow, Mesenchymal Stem Cells, Cells, Cultured (PMID 36453845)
- Cadmium Chloride results in increased stress fiber assembly, in Fetus, Lung, Fibroblasts, Cells, Cultured (PMID 28341147)
- Cadmium Chloride results in increased stress fiber assembly, in A549 Cells (PMID 28302721)
- NOTCH1 protein affects the reaction [Cadmium Chloride results in increased stress fiber assembly], in A549 Cells (PMID 28302721)
- Cadmium Chloride results in decreased superoxide dismutase activity, in Hepatocytes, Cell Line (PMID 18956708)
- Cadmium Chloride results in decreased superoxide dismutase activity, in Erythrocytes (PMID 37336463)
- [Cadmium Chloride results in increased abundance of Cadmium] which results in decreased superoxide dismutase activity, in Kidney Tubules, Proximal, Cell Line, Transformed (PMID 35413622)
- vanillin inhibits the reaction [Cadmium Chloride results in decreased superoxide dismutase activity], in Erythrocytes (PMID 37336463)
- 1,2-bis(2-aminophenoxy)ethane N,N,N',N'-tetraacetic acid acetoxymethyl ester inhibits the reaction [[[Cadmium Chloride results in increased abundance of Cadmium] which affects triglyceride metabolic process] which results in increased abundance of and results in increased secretion of Triglycerides], in Hep G2 Cells (PMID 34516972)
- 2-aminoethoxydiphenyl borate inhibits the reaction [[[Cadmium Chloride results in increased abundance of Cadmium] which affects triglyceride metabolic process] which results in increased abundance of and results in increased secretion of Triglycerides], in Hep G2 Cells (PMID 34516972)
- ADIPOR2 protein affects the reaction [[Cadmium Chloride affects triglyceride metabolic process] which results in increased abundance of Triglycerides], in Fetus, Hepatocytes, Cell Line (PMID 35183672)
- benzyloxycarbonylleucyl-leucyl-leucine aldehyde promotes the reaction [[[Cadmium Chloride results in increased abundance of Cadmium] which affects triglyceride metabolic process] which results in increased secretion of Triglycerides], in Hep G2 Cells (PMID 34516972)
- Cadmium Chloride affects triglyceride metabolic process, in Fetus, Hepatocytes, Cell Line (PMID 35183672)
- [Cadmium Chloride affects triglyceride metabolic process] which results in increased abundance of Triglycerides, in Fetus, Hepatocytes, Cell Line (PMID 35183672)
- [Cadmium Chloride results in increased abundance of Cadmium] which affects triglyceride metabolic process, in Hep G2 Cells (PMID 34516972)
- [[Cadmium Chloride results in increased abundance of Cadmium] which affects triglyceride metabolic process] which results in increased abundance of and results in increased secretion of Triglycerides, in Hep G2 Cells (PMID 34516972)
- CDN1163 inhibits the reaction [[[Cadmium Chloride results in increased abundance of Cadmium] which affects triglyceride metabolic process] which results in increased abundance of and results in increased secretion of Triglycerides], in Hep G2 Cells (PMID 34516972)
- Chloroquine promotes the reaction [[[Cadmium Chloride results in increased abundance of Cadmium] which affects triglyceride metabolic process] which results in increased secretion of Triglycerides], in Hep G2 Cells (PMID 34516972)
- MIR34A mRNA promotes the reaction [[Cadmium Chloride affects triglyceride metabolic process] which results in increased abundance of Triglycerides], in Fetus, Hepatocytes, Cell Line (PMID 35183672)
- MTTP protein affects the reaction [[[Cadmium Chloride results in increased abundance of Cadmium] which affects triglyceride metabolic process] which results in increased abundance of and results in increased secretion of Triglycerides], in Hep G2 Cells (PMID 34516972)
- [Cadmium Chloride results in increased abundance of Cadmium] which results in decreased ubiquinol-cytochrome-c reductase activity, in Kidney Tubules, Proximal, Cell Line, Transformed, Mitochondria (PMID 35413622)
- [ABCB6 protein results in increased vacuolar sequestering] which results in decreased susceptibility to Cadmium Chloride, in Vacuoles (PMID 31053883)
- Cadmium Chloride results in increased voltage-gated calcium channel activity, in Insulin-Secreting Cells, Cell Line, Tumor (PMID 35457000)
- 3-methyladenine inhibits the reaction [[Cadmium Chloride results in increased abundance of Cadmium] which results in increased wound healing, spreading of cells], in A549 Cells (PMID 36336208)
- 3-methyladenine inhibits the reaction [[Cadmium Chloride results in increased abundance of Cadmium] which results in increased wound healing, spreading of cells], in Embryo, Mammalian, Lung, Fibroblasts, Cell Line (PMID 36336208)
- ATG5 protein affects the reaction [[Cadmium Chloride results in increased abundance of Cadmium] which results in increased wound healing, spreading of cells], in Tongue, Epithelial Cells, Cell Line, Tumor (PMID 31319114)
- [Cadmium Chloride results in increased abundance of Cadmium] which results in increased wound healing, spreading of cells, in Tongue, Epithelial Cells, Cell Line, Tumor (PMID 31319114)
- [Cadmium Chloride results in increased abundance of Cadmium] which results in increased wound healing, spreading of cells, in A549 Cells (PMID 34481905, 36336208)
- [Cadmium Chloride results in increased abundance of Cadmium] which results in increased wound healing, spreading of cells, in Embryo, Mammalian, Lung, Fibroblasts, Cell Line (PMID 36336208)
- Cadmium Chloride results in increased wound healing, spreading of cells, in A549 Cells (PMID 28302721)
- Deoxyglucose inhibits the reaction [[Cadmium Chloride results in increased abundance of Cadmium] which results in increased wound healing, spreading of cells], in A549 Cells (PMID 34481905)
- NOTCH1 protein affects the reaction [Cadmium Chloride results in increased wound healing, spreading of cells], in A549 Cells (PMID 28302721)
- Cadmium Chloride results in increased zinc ion transport, in Hep G2 Cells (PMID 28802572)
